BioModels BIOMD0000000666: Pappalardo2016 - PI3K/AKT and MAPK Signaling Pathways in Melanoma Cancer

Organism: Homo sapiens
Publication: PMID 27015094
Annotated as: KEGG map04010, Reactome R-HSA-2219528, EFO:0007815, KEGG map04151, Reactome R-HSA-5683057

Pappalardo2016 - PI3K/AKT and MAPK Signaling Pathways in Melanoma Cancer
This model is described in the article:
Computational Modeling of PI3K/AKT and MAPK Signaling Pathways in Melanoma Cancer.
Pappalardo F, Russo G, Candido S, Pennisi M, Cavalieri S, Motta S, McCubrey JA, Nicoletti F, Libra M.
PLoS ONE 2016; 11(3): e0152104
Abstract:
Malignant melanoma is an aggressive tumor of the skin and seems to be resistant to current therapeutic approaches. Melanocytic transformation is thought to occur by sequential accumulation of genetic and molecular alterations able to activate the Ras/Raf/MEK/ERK (MAPK) and/or the PI3K/AKT (AKT) signalling pathways. Specifically, mutations of B-RAF activate MAPK pathway resulting in cell cycle progression and apoptosis prevention. According to these findings, MAPK and AKT pathways may represent promising therapeutic targets for an otherwise devastating disease.Here we show a computational model able to simulate the main biochemical and metabolic interactions in the PI3K/AKT and MAPK pathways potentially involved in melanoma development. Overall, this computational approach may accelerate the drug discovery process and encourages the identification of novel pathway activators with consequent development of novel antioncogenic compounds to overcome tumor cell resistance to conventional therapeutic agents. The source code of the various versions of the model are available as S1 Archive.

Compartments: Melanoma cell (size 1) BTO:0000848

Species
- boundRTK: symbol species_0; initial 0; NCIT:C17660; EC 2.7.10.1
- freeRTK: symbol species_1; initial 80000; NCIT:C17660; EC 2.7.10.1
- SosActive: symbol species_2; initial 0; KEGG K03099; UniProt Q07889 SOS1
- SosInactive: symbol species_3; initial 120000; UniProt Q07889 SOS1; KEGG K03099
- RasActive: symbol species_4; initial 0; KEGG K07829; UniProt P10301 RRAS
- RasInactive: symbol species_5; initial 120000; KEGG K07829; UniProt P10301 RRAS
- Raf1Active: symbol species_6; initial 0; EC 2.7.11.1; UniProt P04049 RAF1; KEGG K04366
- Raf1Inactive: symbol species_7; initial 120000; UniProt P04049 RAF1; KEGG K04366; EC 2.7.11.1
- MekActive: symbol species_8; initial 0; UniProt Q02750 MAP2K1; EC 2.7.12.2; KEGG K04368
- MekInactive: symbol species_9; initial 600000; UniProt Q02750 MAP2K1; KEGG K04368; EC 2.7.12.2
- ErkActive: symbol species_10; initial 0; UniProt P28482 MAPK1; KEGG K05111
- ErkInactive: symbol species_11; initial 600000; UniProt P28482 MAPK1; KEGG K05111
- P90RskActive: symbol species_12; initial 0; PR:000029187; EC 2.7.11.1
- P90RskInactive: symbol species_13; initial 120000; EC 2.7.11.1; PR:000029187
- PI3KActive: symbol species_14; initial 0; EC 2.7.1.137; KEGG K00914
- PI3KInactive: symbol species_15; initial 120000; KEGG K00914; EC 2.7.1.137
- AktActive: symbol species_16; initial 0; PR:000029189; EC 2.7.11.1
- AktInactive: symbol species_17; initial 120000; EC 2.7.11.1; PR:000029189
- C3GActive: symbol species_19; initial 0; UniProt Q13905 RAPGEF1; KEGG K06277
- C3GInactive: symbol species_20; initial 120000; UniProt Q13905 RAPGEF1; KEGG K06277
- Rap1Active: symbol species_21; initial 0; UniProt P62834 RAP1A; KEGG K04353
- Rap1Inactive: symbol species_22; initial 120000; KEGG K04353; UniProt P62834 RAP1A
- GF: symbol species_25; initial 1.0002e+07; fixed; NCIT:C20424
- PP2AActive: symbol species_26; initial 120000; fixed; KEGG K01090; EC 3.1.3.16; UniProt P67775 PPP2CA. http://link.springer.com/article/10.1007%2Fs10555-008-9119-x
- Raf1PPtase: symbol species_27; initial 120000; fixed; UniProt P04049 RAF1; KEGG K01090
- RasGapActive: symbol species_28; initial 120000; fixed; UniProt P20936 RASA1; KEGG K04352
- Rap1Gap: symbol species_29; initial 120000; fixed; KEGG K17700; UniProt P47736 RAP1GAP
- proRTK: symbol species_30; initial 1; fixed
- PIP3Active: initial 0; KEGG C05981
- PIP3Inactive: initial 120000; KEGG C05981
- PTENActive: initial 120000; fixed; UniProt P60484 PTEN; KEGG K01110
- IRS1Active: initial 0; KEGG K16172; UniProt P35568 IRS1
- IRS1Inactive: initial 120000; UniProt P35568 IRS1; KEGG K16172
- PDK1Inactive: initial 120000; UniProt Q15118 PDK1; EC 2.7.11.2; KEGG K12077
- PDK1Active: initial 0; KEGG K12077; UniProt Q15118 PDK1; EC 2.7.11.2
- HSP90-Cdc37Active: symbol HSP90_Cdc37Active; initial 120000; fixed; GO:1990565; PR:000005201
- PHLPPActive: initial 120000; fixed; EC 3.1.3.16; KEGG K16340
- mTORC2Active: initial 120000; fixed; UniProt P42345 MTOR; GO:0031932
- TCL1Active: initial 120000; fixed; UniProt P56279 TCL1A; KEGG K10167
- CTMPActive: initial 120000; fixed; KEGG K16339; UniProt Q5T1C6 THEM4
- mTORC1Active: initial 0; UniProt P42345 MTOR; GO:0031931
- mTORC1Inactive: initial 120000; UniProt P42345 MTOR; GO:0031931
- S6K1Active: initial 0; UniProt P23443 RPS6KB1; EC 2.7.11.1; KEGG K04688
- S6K1Inactive: initial 120000; UniProt P23443 RPS6KB1; EC 2.7.11.1; KEGG K04688
- bRafMutated: initial 120000; KEGG K04365; UniProt P15056 BRAF; EC 2.7.11.1; NCIT:C40430. We simulated the A375 cell lines having the bRaf mutation in this way: 1) We introduced the new species bRafMutated; with the same initaila concentration of bRafInactive (120000) 2) We deleted the bRaf activation by Rap1 as the new species bRafMutated is not affected by this signalling (the same applies for Ras) 3) We inhibited the deactivation of Braf by Raf1PPtase (as Raf1PPtase does not anymore influence Braf) 4) bRafMutated accomplish the Mek activation subsituting the not mutated species bRaf
- Dabrafenib: initial 1.25e-10; KEGG D10064; CHEBI:75045
- bRafMutatedInactive: initial 1; EC 2.7.11.1; KEGG K04365; UniProt P15056 BRAF; NCIT:C40430
- probRafMutated: initial 1; fixed

Reactions
1. GF_Binding_Unbinding: GF + freeRTK <=> boundRTK
   rate = compartment_0 * (k1 * species_25 * species_1 - k2 * species_0)
   with k1 = 2.18503e-05, k2 = 0.121008
   GO:0030971
2. Sos_Activation: SosInactive => SosActive
   modifier: boundRTK (raises the rate)
   rate = compartment_0 * HMM_Modified_1(Kcat, km, species_0, species_3)
   with Kcat = 694.731, km = 6.08607e+06
3. Ras_Activation: RasInactive => RasActive
   modifier: SosActive (raises the rate)
   rate = compartment_0 * HMM_Modified_2(Kcat, km, species_2, species_5)
   with Kcat = 32.344, km = 35954.3
4. Ras_Feedback_Deactivation_RasGap: RasActive => RasInactive
   modifier: RasGapActive (raises the rate)
   rate = compartment_0 * HMM_Modified_3(Kcat, km, species_28, species_4)
   with Kcat = 1509.36, km = 1.43241e+06
5. Raf1_Activation: Raf1Inactive => Raf1Active
   modifier: RasActive (raises the rate)
   rate = compartment_0 * HMM_Modified_4(Kcat, km, species_4, species_7)
   with Kcat = 0.884096, km = 62464.6
6. Raf1_Feedback_Deactivation_Raf1PPtase: Raf1Active => Raf1Inactive
   modifier: Raf1PPtase (raises the rate)
   rate = compartment_0 * HMM_Modified_5(Kcat, km, species_27, species_6)
   with Kcat = 0.126329, km = 1061.71
7. Mek_Activation_Raf1: MekInactive => MekActive
   modifier: Raf1Active (raises the rate)
   rate = compartment_0 * HMM_Modified_6(Kcat, km, species_6, species_9)
   with Kcat = 185.759, km = 4.76835e+06
8. Mek_Feedback_Deactivation_PP2A: MekActive => MekInactive
   modifier: PP2AActive (raises the rate)
   rate = compartment_0 * HMM_Modified_7(Kcat, km, species_26, species_8)
   with Kcat = 2.83243, km = 518753
9. Erk_Activation: ErkInactive => ErkActive
   modifier: MekActive (raises the rate)
   rate = compartment_0 * HMM_Modified_8(Kcat, km, species_11, species_8)
   with Kcat = 9.85367, km = 1.00734e+06
10. Erk_Feedback_Deactivation_PP2A: ErkActive => ErkInactive
   modifier: PP2AActive (raises the rate)
   rate = compartment_0 * HMM_Modified_9(Kcat, km, species_10, species_26)
   with Kcat = 8.8912, km = 3.49649e+06
   http://link.springer.com/article/10.1007%2Fs10555-008-9119-x
11. P90Rsk_Activation: P90RskInactive => P90RskActive
   modifier: ErkActive (raises the rate)
   rate = compartment_0 * HMM_Modified_10(Kcat, km, species_10, species_13)
   with Kcat = 0.0213697, km = 763523
12. P90Rsk_Deactivation: P90RskActive => P90RskInactive
   rate = compartment_0 * k1 * species_12
   with k1 = 0.005
13. Sos_Feedback_Deactivation_P90Rsk: SosActive => SosInactive
   modifier: P90RskActive (raises the rate)
   rate = compartment_0 * HMM_Modified_11(Kcat, km, species_12, species_2)
   with Kcat = 1611.97, km = 896896
   https://en.wikipedia.org/wiki/Ribosomal_s6_kinase#/media/File:P90Rsk.svg
14. PI3K_Activation_RTK: PI3KInactive => PI3KActive
   modifier: boundRTK (raises the rate)
   rate = compartment_0 * HMM_Modified_12(Kcat, km, species_0, species_15)
   with Kcat = 10.6737, km = 184912
15. PI3K_Activation_Ras: PI3KInactive => PI3KActive
   modifier: RasActive (raises the rate)
   rate = compartment_0 * HMM_Modified_13(Kcat, km, species_15, species_4)
   with Kcat = 0.0771067, km = 272056
16. PI3K_Deactivation: PI3KActive => PI3KInactive
   rate = compartment_0 * k1 * species_14
   with k1 = 0.005
17. Akt_Activation_PI3K: AktInactive => AktActive
   modifier: PI3KActive (raises the rate)
   rate = compartment_0 * HMM_Modified(Kcat, km, species_14, species_17)
   with Kcat = 0.0566279, km = 653951
18. Raf1_Deactivation_Akt: Raf1Active => Raf1Inactive
   modifier: AktActive (raises the rate)
   rate = compartment_0 * HMM_Modified_14(Kcat, km, species_16, species_6)
   with Kcat = 15.1212, km = 119355
19. RTK_Degradation: boundRTK => (nothing)
   rate = compartment_0 * k1 * species_0
   with k1 = 0.2
20. C3G_Activation: C3GInactive => C3GActive
   modifier: boundRTK (raises the rate)
   rate = compartment_0 * HMM_Modified_15(Kcat, km, species_0, species_20)
   with Kcat = 694.731, km = 6.08607e+06
21. C3G_Deactivation: C3GActive => C3GInactive
   rate = compartment_0 * k1 * species_19
   with k1 = 2.5
22. Rap1_Activation: Rap1Inactive => Rap1Active
   modifier: C3GActive (raises the rate)
   rate = compartment_0 * HMM_Modified_16(Kcat, km, species_19, species_22)
   with Kcat = 32.344, km = 35954.3
23. Rap1_Feedback_Deactivation_Rap1Gap: Rap1Active => Rap1Inactive
   modifier: Rap1Gap (raises the rate)
   rate = compartment_0 * HMM_Modified_17(Kcat, km, species_21, species_29)
   with Kcat = 1509.36, km = 1.43241e+06
24. Mek_Activation_bRaf: MekInactive => MekActive
   modifier: bRafMutated (raises the rate)
   rate = compartment_0 * HMM_Modified_18(Kcat, bRafMutated, km, species_9)
   with Kcat = 185.759, km = 4.76835e+06
25. RTK_Production: proRTK => freeRTK
   rate = compartment_0 * Constant_flux__irreversible(v)
   with v = 100
26. RTK_Degradation_Free: freeRTK => (nothing)
   rate = compartment_0 * k1 * species_1
   with k1 = 0.00125
27. PIP3_Activation: PIP3Inactive => PIP3Active
   modifier: PI3KActive (raises the rate)
   rate = compartment_0 * HMM_Modified_19(Kcat, PIP3Inactive, km, species_14)
   with Kcat = 0.0566279, km = 653951
28. PIP3_Feedback_Deactivation_PTEN: PIP3Active => PIP3Inactive
   modifier: PTENActive (raises the rate)
   rate = compartment_0 * HMM_Modified_20(Kcat, PIP3Active, PTENActive, km)
   with Kcat = 2.83243, km = 518753
29. Akt_Activation_PIP3: AktInactive => AktActive
   modifier: PIP3Active (raises the rate)
   rate = compartment_0 * HMM_Modified_21(Kcat, PIP3Active, km, species_17)
   with Kcat = 0.0566279, km = 653951
30. PI3K_Activation_IRS1: PI3KInactive => PI3KActive
   modifier: IRS1Active (raises the rate)
   rate = compartment_0 * HMM_Modified_22(IRS1Active, Kcat, km, species_15)
   with Kcat = 0.0771067, km = 272056
31. IRS1_Activation: IRS1Inactive => IRS1Active
   modifier: boundRTK (raises the rate)
   rate = compartment_0 * HMM_Modified_23(IRS1Inactive, Kcat, km, species_0)
   with Kcat = 10.6737, km = 184912
32. PDK1_Activation: PDK1Inactive => PDK1Active
   modifier: PIP3Active (raises the rate)
   rate = compartment_0 * HMM_Modified_24(Kcat, PDK1Inactive, PIP3Active, km)
   with Kcat = 9.85367, km = 1.00734e+06
33. PDK1_Deactivation: PDK1Active => PDK1Inactive
   rate = compartment_0 * k1 * PDK1Active
   with k1 = 2.5
34. Akt_Activation_PDK1: AktInactive => AktActive
   modifier: PDK1Active (raises the rate)
   rate = compartment_0 * HMM_Modified_25(Kcat, PDK1Active, km, species_17)
   with Kcat = 0.0566279, km = 653951
35. Akt_Feedback_Activation_HSP90-Cdc37: AktInactive => AktActive
   modifier: HSP90-Cdc37Active (raises the rate)
   rate = compartment_0 * HMM_Modified_26(HSP90_Cdc37Active, Kcat, km, species_17)
   with Kcat = 0.0566279, km = 653951
36. Akt_Feedback_Deactivation_PHLPP: AktActive => AktInactive
   modifier: PHLPPActive (raises the rate)
   rate = compartment_0 * HMM_Modified_27(Kcat, PHLPPActive, km, species_16)
   with Kcat = 0.126329, km = 1061.71
37. Akt_Feedback_Activation_mTORC2: AktInactive => AktActive
   modifier: mTORC2Active (raises the rate)
   rate = compartment_0 * HMM_Modified_28(Kcat, km, mTORC2Active, species_17)
   with Kcat = 0.0566279, km = 653951
38. Akt_Feedback_Activation_TCL1: AktInactive => AktActive
   modifier: TCL1Active (raises the rate)
   rate = compartment_0 * HMM_Modified_29(Kcat, TCL1Active, km, species_17)
   with Kcat = 0.0566279, km = 653951
39. Akt_Feedback_Deactivation_CTMP: AktActive => AktInactive
   modifier: CTMPActive (raises the rate)
   rate = compartment_0 * HMM_Modified_30(CTMPActive, Kcat, km, species_16)
   with Kcat = 0.0566279, km = 653951
40. Akt_Feedback_Deactivation_PP2A: AktActive => AktInactive
   modifier: PP2AActive (raises the rate)
   rate = compartment_0 * HMM_Modified_31(Kcat, km, species_16, species_26)
   with Kcat = 0.126329, km = 1061.71
41. Erk_Feedback_Deactivation_Raf1: ErkActive => ErkInactive
   modifier: Raf1Active (raises the rate)
   rate = compartment_0 * HMM_Modified_32(Kcat, km, species_10, species_6)
   with Kcat = 8.8912, km = 3.49649e+06
   http://link.springer.com/article/10.1007%2Fs10555-008-9119-x
42. Sos_Feedback_Deactivation_Erk: SosActive => SosInactive
   modifier: ErkActive (raises the rate)
   rate = compartment_0 * HMM_Modified_33(Kcat, km, species_10, species_2)
   with Kcat = 0.0213697, km = 763523
   http://link.springer.com/article/10.1007%2Fs10555-008-9119-x
43. mTORC1_Activation_Akt: mTORC1Inactive => mTORC1Active
   modifier: AktActive (raises the rate)
   rate = compartment_0 * HMM_Modified_34(Kcat, km, mTORC1Inactive, species_16)
   with Kcat = 15.1212, km = 119355
44. S6K1_Activation_mTORC1: S6K1Inactive => S6K1Active
   modifier: mTORC1Active (raises the rate)
   rate = compartment_0 * HMM_Modified_35(Kcat, S6K1Inactive, km, mTORC1Active)
   with Kcat = 0.0213697, km = 763523
45. IRS1_Feedback_Deactivation_S6K1: IRS1Active => IRS1Inactive
   modifier: S6K1Active (raises the rate)
   rate = compartment_0 * HMM_Modified_36(IRS1Active, Kcat, S6K1Active, km)
   with Kcat = 1611.97, km = 896896
46. Dabrafenib_degradation: Dabrafenib => (nothing)
   rate = compartment_0 * k1 * Dabrafenib
   with k1 = 1.92527e-05
   The k1 parameter was set in a way that it reflects the half life of Dabrafenib drug i.e., 10hrs C(t)=C0*e^(-ket) where ke is the half life constant.
47. bRaf_Deactivation_Dabrafenib: bRafMutated => bRafMutatedInactive
   modifier: Dabrafenib (raises the rate)
   rate = compartment_0 * HMM_Modified_37(Dabrafenib, Kcat, bRafMutated, km)
   with Kcat = 3.19e+13, km = 3200
48. bRafMutated_Production: probRafMutated => bRafMutated
   rate = compartment_0 * Constant_flux__irreversible(v)
   with v = 100

Functions
- Constant_flux__irreversible(v) = v
- HMM_Modified_9(Kcat, km, species_10, species_26) = Kcat * species_26 * species_10 / (km + species_10)
- HMM_Modified_4(Kcat, km, species_4, species_7) = Kcat * species_4 * species_7 / (km + species_7)
- HMM_Modified_34(Kcat, km, mTORC1Inactive, species_16) = Kcat * species_16 * mTORC1Inactive / (km + mTORC1Inactive)
- HMM_Modified_7(Kcat, km, species_26, species_8) = Kcat * species_26 * species_8 / (km + species_8)
- HMM_Modified_23(IRS1Inactive, Kcat, km, species_0) = Kcat * species_0 * IRS1Inactive / (km + IRS1Inactive)
- HMM_Modified_31(Kcat, km, species_16, species_26) = Kcat * species_26 * species_16 / (km + species_16)
- HMM_Modified_8(Kcat, km, species_11, species_8) = Kcat * species_8 * species_11 / (km + species_11)
- HMM_Modified_20(Kcat, PIP3Active, PTENActive, km) = Kcat * PTENActive * PIP3Active / (km + PIP3Active)
- HMM_Modified_2(Kcat, km, species_2, species_5) = Kcat * species_2 * species_5 / (km + species_5)
- HMM_Modified_5(Kcat, km, species_27, species_6) = Kcat * species_27 * species_6 / (km + species_6)
- HMM_Modified_6(Kcat, km, species_6, species_9) = Kcat * species_6 * species_9 / (km + species_9)
- HMM_Modified_10(Kcat, km, species_10, species_13) = Kcat * species_10 * species_13 / (km + species_13)
- HMM_Modified_11(Kcat, km, species_12, species_2) = Kcat * species_12 * species_2 / (km + species_2)
- HMM_Modified_12(Kcat, km, species_0, species_15) = Kcat * species_0 * species_15 / (km + species_15)
- HMM_Modified_28(Kcat, km, mTORC2Active, species_17) = Kcat * mTORC2Active * species_17 / (km + species_17)
- HMM_Modified_13(Kcat, km, species_15, species_4) = Kcat * species_4 * species_15 / (km + species_15)
- HMM_Modified_26(HSP90_Cdc37Active, Kcat, km, species_17) = Kcat * HSP90_Cdc37Active * species_17 / (km + species_17)
- HMM_Modified(Kcat, km, species_14, species_17) = Kcat * species_14 * species_17 / (km + species_17)
- HMM_Modified_30(CTMPActive, Kcat, km, species_16) = Kcat * CTMPActive * species_16 / (km + species_16)
- HMM_Modified_14(Kcat, km, species_16, species_6) = Kcat * species_16 * species_6 / (km + species_6)
- HMM_Modified_15(Kcat, km, species_0, species_20) = Kcat * species_0 * species_20 / (km + species_20)
- HMM_Modified_32(Kcat, km, species_10, species_6) = Kcat * species_6 * species_10 / (km + species_10)
- HMM_Modified_21(Kcat, PIP3Active, km, species_17) = Kcat * PIP3Active * species_17 / (km + species_17)
- HMM_Modified_3(Kcat, km, species_28, species_4) = Kcat * species_28 * species_4 / (km + species_4)
- HMM_Modified_1(Kcat, km, species_0, species_3) = Kcat * species_0 * species_3 / (km + species_3)
- HMM_Modified_16(Kcat, km, species_19, species_22) = Kcat * species_19 * species_22 / (km + species_22)
- HMM_Modified_18(Kcat, bRafMutated, km, species_9) = Kcat * bRafMutated * species_9 / (km + species_9)
- HMM_Modified_22(IRS1Active, Kcat, km, species_15) = Kcat * IRS1Active * species_15 / (km + species_15)
- HMM_Modified_19(Kcat, PIP3Inactive, km, species_14) = Kcat * species_14 * PIP3Inactive / (km + PIP3Inactive)
- HMM_Modified_17(Kcat, km, species_21, species_29) = Kcat * species_29 * species_21 / (km + species_21)
- HMM_Modified_24(Kcat, PDK1Inactive, PIP3Active, km) = Kcat * PIP3Active * PDK1Inactive / (km + PDK1Inactive)
- HMM_Modified_25(Kcat, PDK1Active, km, species_17) = Kcat * PDK1Active * species_17 / (km + species_17)
- HMM_Modified_27(Kcat, PHLPPActive, km, species_16) = Kcat * PHLPPActive * species_16 / (km + species_16)
- HMM_Modified_33(Kcat, km, species_10, species_2) = Kcat * species_10 * species_2 / (km + species_2)
- HMM_Modified_29(Kcat, TCL1Active, km, species_17) = Kcat * TCL1Active * species_17 / (km + species_17)
- HMM_Modified_35(Kcat, S6K1Inactive, km, mTORC1Active) = Kcat * mTORC1Active * S6K1Inactive / (km + S6K1Inactive)
- HMM_Modified_36(IRS1Active, Kcat, S6K1Active, km) = Kcat * S6K1Active * IRS1Active / (km + IRS1Active)
- HMM_Modified_37(Dabrafenib, Kcat, bRafMutated, km) = Kcat * Dabrafenib * bRafMutated / (km + bRafMutated)